Organism: Homo sapiens
Source: UniProt family, family

Members (2):
1. MTHFD1, MTHFD1L

Category: Tetrahydrofolate dehydrogenase/cyclohydrolase family; Formate--tetrahydrofolate ligase